EC 3.4.24.11: neprilysin (BRENDA) (part 4 of 9)
Reaction: preferential cleavage of polypeptides between hydrophobic residues, particularly with Phe or Tyr at P1'

Inhibitors (-) (continued):
- 2-(biphenyl-4-ylmethyl)-6-[4-[cyclohexyl(sulfanyl)methyl]phenyl]-4-oxo-5-sulfanylhexanoic acid; Homo sapiens [Poras 2017]
- 2-(biphenyl-4-ylmethyl)-6-[4-[cyclopentyl(sulfanyl)methyl]phenyl]-4-oxo-5-sulfanylhexanoic acid; Homo sapiens [Poras 2017]
- 2-[(1-[[(1R)-1-phenylethyl]carbamoyl]cyclopentyl)methyl]pentanoic acid (IC50: 530 nM); Canis lupus familiaris [Pryde 2006]
- 2-[(1-[[(1R)-3-(dimethylcarbamoyl)cyclohexyl]carbamoyl]cyclopentyl)methyl]pentanoic acid (IC50: 297 nM); Canis lupus familiaris [Pryde 2006]
- 2-[(1-[[(1R,2R)-2-benzylcyclohexyl]carbamoyl]cyclopentyl)methyl]pentanoic acid (IC50: 195 nM); Canis lupus familiaris [Pryde 2006]
- 2-[(1-[[(1R,2S)-2-propylcyclohexyl]carbamoyl]cyclopentyl)methyl]pentanoic acid (IC50: 890 nM); Canis lupus familiaris [Pryde 2006]
- 2-[(1-[[(3R)-1-benzylpyrrolidin-3-yl]carbamoyl]cyclopentyl)methyl]pentanoic acid (IC50: 1060 nM); Canis lupus familiaris [Pryde 2006]
- 2-[(1-[[(3R)-1-carbamoylpyrrolidin-3-yl]carbamoyl]cyclopentyl)methyl]pentanoic acid (IC50: 213 nM); Canis lupus familiaris [Pryde 2006]
- 2-[(1-[[(5-methyl-1,3,4-thiadiazol-2-yl)methyl]carbamoyl]cyclopentyl)methyl]pentanoic acid (IC50: 700 nM); Canis lupus familiaris [Pryde 2006]
- 2-[(1-[[1-(hydroxymethyl)cyclopentyl]carbamoyl]cyclopentyl)methyl]pentanoic acid (IC50: 1710 nM); Canis lupus familiaris [Pryde 2006]
- 2-[(1-[[2-(hydroxymethyl)-2,3-dihydro-1H-inden-2-yl]carbamoyl]cyclopentyl)methyl]pentanoic acid (IC50: 96 nM); Canis lupus familiaris [Pryde 2006]
- 2-[(1-[[4-(dimethylcarbamoyl)cyclohexyl]carbamoyl]cyclopentyl)methyl]pentanoic acid (IC50: 370 nM); Canis lupus familiaris [Pryde 2006]
- 2-[(1-[[5-(2-methylpropyl)-1,3,4-thiadiazol-2-yl]carbamoyl]cyclopentyl)methyl]pentanoic acid (IC50: 124 nM); Canis lupus familiaris [Pryde 2006]
- 2-[(1-[[5-(cyclopropylmethyl)-1,3,4-thiadiazol-2-yl]carbamoyl]cyclopentyl)methyl]pentanoic acid (IC50: 38 nM); Canis lupus familiaris [Pryde 2006]
- 2-[(3-iodo-4-hydroxy)phenylmethyl]-4-N-[3-hydroxyamino-3-oxo-1(phenylmethyl)propyl]amino-4-oxobutanoic acid (i.e. RB104, use of the inhibitor in detecting nanogram quantities of the enzyme by inhibitor gel electrophoresis); Oryctolagus cuniculus [Fournie-Zaluski 1992]
- 2-[(3-iodohydroxy)phenylmethyl]-4-N-[3-hydroxyamino-3-oxo-1-phenylmethylpropyl]-amino-4-oxobutanoic acid (i.e. RB104, highly selective and potent inhibitor); Canis lupus familiaris [Landry 1993]
- 2-[1-(2-hydroxymethyl-indan-2-ylcarbamoyl)-cyclopentylmethyl]-4-methoxy-butyric acid tert-butyl ester; Canis lupus familiaris [Pryde 2007]
- 2-[1-(4-butyl-pyridin-2-ylcarbamoyl)-cyclopentylmethyl]-4-methoxybutyric acid benzyl ester; Canis lupus familiaris [Pryde 2007]
- 2-[1-(5-ethyl-[1,3,4]thiadiazol-2-ylcarbamoyl)-cyclopentylmethyl]-pentanoic acid; Canis lupus familiaris [Pryde 2007]
- 2-[1-[2-(trans-4-chlorophenyl)-cyclopropylcarbamoyl]-cyclopentylmethyl]-4-methoxy-butyric acid tert-butyl ester; Canis lupus familiaris [Pryde 2007]
- 2-[1-[3-(4-chloro-phenyl)-propylcarbamoyl]-cyclopentylmethyl]-4-methoxy-butyric acid tert-butyl ester; Canis lupus familiaris [Pryde 2007]
- 2-[1-[3-(4-fluoro-phenyl)-propylcarbamoyl]-cyclopentylmethyl]-4-methoxy-butyric acid tert-butyl ester; Canis lupus familiaris [Pryde 2007]
- 2-[[1-(1,3,4-thiadiazol-2-ylcarbamoyl)cyclopentyl]methyl]pentanoic acid (IC50: 377 nM); Canis lupus familiaris [Pryde 2006]
- 2-[[1-(2,3-dihydro-1H-inden-2-ylcarbamoyl)cyclopentyl]methyl]pentanoic acid (IC50: 313 nM); Canis lupus familiaris [Pryde 2006]
- 2-[[1-(5-benzyl-1,3,4-oxadiazol-2-yl)cyclopentyl]methyl]pentanoic acid (IC50: 3100 nM); Canis lupus familiaris [Pryde 2006]
- 2-[[1-(pyridin-2-ylcarbamoyl)cyclopentyl]methyl]pentanoic acid (IC50: 1500 nM); Canis lupus familiaris [Pryde 2006]
- 2-benzyl-4-oxo-6-phenyl-5-sulfanylhexanoic acid; Homo sapiens [Poras 2017]
- 2-benzyl-6-(4-bromophenyl)-4-oxo-5-sulfanylhexanoic acid; Homo sapiens [Poras 2017]
- 2-mercaptoethanol; Mus musculus, Bos taurus [Beynon 1981, Orlowski 1981]
- 2-methoxymethyl-3-[1-(trans-2-phenyl-cyclopropylcarbamoyl)-cyclopentyl]-propionic acid tert-butyl ester; Canis lupus familiaris [Pryde 2007]
- 3-[1-[(5-ethyl-1,3,4-thiadiazol-2-yl)carbamoyl]cyclopentyl]propanoic acid (IC50: 237 nM); Canis lupus familiaris [Pryde 2006]
- 3-[1-[2-(trans-4-chlorophenyl)-cyclopropylcarbamoyl]-cyclopentyl]-2-methoxymethyl-propionic acid tert-butyl ester; Canis lupus familiaris [Pryde 2007]
- 4-hydroxy-nonenal (intracellular neprilysin develops 4-hydroxy-nonenal adducts after 24 h of 4-hydroxy-nonenal treatment. 4-Hydroxy-nonenal-modified neprilysin shows decreased catalytic activity, which is associated with elevations in amyloid beta1-40 in SH-SY5Y and H4 APP695wt cells. Incubation of cells with amyloid beta1-42 also induces 4-hydroxy-nonenal adduction of neprilysin); Homo sapiens [Wang 2009]
- 4-methoxy-2-(1-phenethylcarbamoyl-cyclopentylmethyl)-butyric acid benzyl ester; Canis lupus familiaris [Pryde 2007]
- 4-methoxy-2-[1-(3-phenyl-propylcarbamoyl)-cyclopentylmethyl]-butyric acid tert-butyl ester; Canis lupus familiaris [Pryde 2007]
- 4-methoxy-2-[1-(trans-2-pentyl-cyclopropylcarbamoyl)-cyclopentylmethyl]-butyric acid tert-butyl ester; Canis lupus familiaris [Pryde 2007]
- 4-methoxy-2-[1-(trans-2-phenyl-cyclopropylcarbamoyl)-cyclopentylmethyl]-butyric acid tert-butyl ester; Canis lupus familiaris [Pryde 2007]
- 4-methoxy-2-[1-[(trans-2-(4-fluorophenyl)-cyclopropylcarbamoyl)]-cyclopentylmethyl]-butyric acid tert-butyl ester; Canis lupus familiaris [Pryde 2007]
- 4-methoxy-2-[1-[(trans-2-(4-methoxy-phenyl)-cyclopropylcarbamoyl)]-cyclopentylmethyl]-butyric acid tert-butyl ester; Canis lupus familiaris [Pryde 2007]
- 4-methoxy-2-[1-[2-(4-methoxy-phenoxy)-ethylcarbamoyl]-cyclopentylmethyl]-butyric acid tert-butyl ester; Canis lupus familiaris [Pryde 2007]
- 4-methoxy-2-[1-[2-(4-methoxy-phenyl)-ethylcarbamoyl]-cyclopentylmethyl]-butyric acid tert-butyl ester; Canis lupus familiaris [Pryde 2007]
- 4-methoxy-2-[1-[3-(4-methoxy-phenyl)-propylcarbamoyl]-cyclopentylmethyl]-butyric acid tert-butyl ester; Canis lupus familiaris [Pryde 2007]
- 6-(biphenyl-4-yl)-2-(4-bromobenzyl)-4-oxo-5-sulfanylhexanoic acid; Homo sapiens [Poras 2017]
- 6-[4-[(1-acetylpiperidin-4-yl)(sulfanyl)methyl]phenyl]-2-(4-bromobenzyl)-4-oxo-5-sulfanylhexanoic acid; Homo sapiens [Poras 2017]
- 6-[4-[(1-benzoylpiperidin-4-yl)(sulfanyl)methyl]phenyl]-2-(4-bromobenzyl)-4-oxo-5-sulfanylhexanoic acid; Homo sapiens [Poras 2017]
- 6-[4-[(1-benzylpiperidin-4-yl)(sulfanyl)methyl]phenyl]-2-(4-bromobenzyl)-4-oxo-5-sulfanylhexanoic acid; Homo sapiens [Poras 2017]
- 6-[4-[cyclohexyl(sulfanyl)methyl]phenyl]-4-oxo-5-sulfanyl-2-[4-(thiophen-3-yl)benzyl]hexanoic acid; Homo sapiens [Poras 2017]
- Acetorphan; Homo sapiens [Gros 1989, Erdös 1989]
- AHU-377 (LCZ696 comprises molecular moieties of valsartan, and of the NEP inhibitor prodrug AHU377 ((2R,4S)-5-biphenyl-4-yl-5-(3-carboxy-propionylamino)-2-methyl-pentanoic acid ethyl ester) (1:1 molar ratio). Oral administration of LCZ696 causes dose-dependent increases in atrial natriuretic peptide immunoreactivity due to NEP inhibition in Sprague-Dawley rats and provides sustained, dose-dependent blood pressure reductions in hypertensive double-transgenic rats); Rattus norvegicus [Gu 2010]
- amyloid beta (amyloid beta reduces global DNA methylation whilst increasing neprilysin DNA methylation and further suppressing the neprilysin expression in mRNA and protein levels. Amyloid beta induces epigenetic effects, implying that DNA methylation may be part of a vicious cycle involving the reduction in neprilysin expression along with a resultant increase in amyloid beta accumulation, and that amyloiud beta may induce global DNA hypo-methylation); Mus musculus [Chen 2009]
- amyloid beta (infusion with amyloid beta(25-35) induces decrease of somatostatin-like immunoreactive content, somatostatin mRNA levels, phosphorylated-cAMP-response element binding protein CREB content and neprilysin levels); Rattus norvegicus [Burgos-Ramos 2009]
- amyloid beta1-42 (incubation of cells with amyloid beta1-42 induces 4-hydroxy-nonenal adduction of neprilysin. In an apparent compensatory response, amyloid beta-treated cells show increased neprilysin mRNA and protein expression. Despite elevations in neprilysin protein, the activity is significantly lower compared with the neprilysin protein level); Homo sapiens [Wang 2009]
- angiotensin I; Homo sapiens [Skidgel 2004]
- atrial natriuretic factor; Homo sapiens [Gros 1989]
- bradykinin; Homo sapiens [Skidgel 2004]
- Butanedione; Rattus norvegicus [Jackson 1986]
- candoxatril (treatment increases plasma atrial natriuretic peptide levels and leads to significantly higher levels of atrial tissue cyclic GMP as well as plasma cyclic GMP. Candoxatril suppresses the shortening of atrial effective refractory period and monophasic action potential duration in the rapid atrial pacing model); Canis lupus familiaris [Imaki 2008]
- candoxatrilat (application restores vagal reflex bradycardia in old rats to levels similar to those in young neutral endopeptidase inhibitor-treated rats); Rattus norvegicus [Thomas 2008]
- CGS24592; Mus musculus [Goodman 2006]
- chymostatin; Mus musculus [Beynon 1981]
- cis-4-[([1-[(2S)-2-carboxy-3-(2-methoxyethoxy)propyl]cyclopentyl]carbonyl)amino]cyclohexanecarboxylic acid; Homo sapiens [Glossop 2011]
- diethyl dicarbonate; Lactococcus lactis [Lian 1996]
- diisopropyl fluorophosphate; Bos taurus [Orlowski 1981]
- dithiothreitol; Bos taurus [Orlowski 1981]
- dithiothreitol (weak); Sus scrofa [Fulcher 1983]
- DL-[N-(3-mercapto-2-benzylpropanoyl)]glycine (following neprilysin inhibition, islet amyloid deposition and beta-cell apoptosis increase by 54 and 75%, respectively); Mus musculus [Zraika 2010]
- EDTA; Mus musculus, Schistocerca gregaria, Sus scrofa, Rattus norvegicus, Bos taurus, Homo sapiens, Oryctolagus cuniculus [Beynon 1981, Isaac 1988, Kanazawa 1992, Fulcher 1983, Malfroy 1982, Orlowski 1981, Welches 1993]
- EDTA (complete inhibition); Homo sapiens [McKinnie 2016]
- EGTA; Mus musculus [Beynon 1981]
- fasidotrilat (fasidotrilat interacts with the Arg664 of hNEP with more consistent bidentate hydrogen bonding and with the His658 with monodentate hydrogen bonding); Homo sapiens [Ul-Haq 2016]
- GSH; Bos taurus [Orlowski 1981]
- heparin; Mus musculus [Goodman 2006]
- Hg2+ (0.001-0.05 mM, modifies the recombinant enzyme conformation, and highly reduces the enzyme activity. Hg2+ incubation increases NEP protein levels, but does not change NEP mRNA levels nor the levels of the amyloid intracellular domain peptide, a protein fragment with transcriptional activity. The Hg2+-induced inhibition of the enzyme activity may be mediated by a conformational change resulting in reduced amyloid beta1-42 degradation); Homo sapiens [Chin-Chan 2015]
- Insulin B chain (inhibits the activity with substrate N-(4-carboxy-1-oxobutyl)-L-alanyl-L-alanyl-N-(4-methoxy-2-naphthalenyl)-L-phenylalaninamide); Homo sapiens [Sexton 2012]
- L-Cys; Mus musculus, Bos taurus [Beynon 1981, Orlowski 1981]
- LCZ696 (LCZ696 is a dual-acting angiotensin II-receptor and neprilysin inhibitor (ARNI) in a single molecule: angiotensin-receptor blockade via its valsartan molecular moiety, and neprilysin inhibition via its AHU377 molecular moiety. In a randomized, double-blind, placebo-controlled, active comparator study it is shown that compared with valsartan, dual-acting LCZ696 provides complementary and fully additive reduction of blood pressure); Homo sapiens [Ruilope 2010]
- Leu5-enkephalin; Homo sapiens, Mus musculus [Spillantini 1990]
- Leu5-enkephalin (hydrolysis of succinyl-Ala-Ala-Phe-4-methylcoumarin 7-amide); Rattus norvegicus [Spillantini 1990]
- MCB3937 (bifunctional inhibitor of NEP and DPP-IV); Homo sapiens [Oefner 2007]
- MCB4241 (bifunctional inhibitor of NEP and DPP-IV); Homo sapiens [Oefner 2007]
- Met5-enkephalin; Homo sapiens, Mus musculus [Spillantini 1990, Skidgel 2004]
- Met5-enkephalin (hydrolysis of succinyl-Ala-Ala-Phe-4-methylcoumarin 7-amide); Rattus norvegicus [Spillantini 1990]
- N-(2-benzyl-3-sulfanylpropanoyl)glycine (synthetic NEP inhibitor); Rattus norvegicus [Davies 2009]
- N-(2-benzyl-4-oxo-6-phenyl-5-sulfanylhexanoyl)-L-alanine; Homo sapiens [Poras 2017]
- N-(2-benzyl-4-oxo-6-phenyl-5-sulfanylhexanoyl)-L-tryptophan; Homo sapiens [Poras 2017]
- N-([1-[(2S)-2-carboxy-3-[[N2-(methylsulfonyl)-L-lysyl]amino]propyl]cyclopentyl]carbonyl)-L-tyrosine; Homo sapiens [Glossop 2011]
- N-[(2RS)-3-hydroxyaminocarbonyl-2-benzyl-1-oxopropyl]-Gly; Rattus norvegicus [Erdös 1989, Waksman 1986]
- N-[(2S)-3-phenyl-2-(sulfanylmethyl)propanoyl]-L-tryptophan; Homo sapiens [Ul-Haq 2016]
- N-[1(R,S)-carboxy-2-phenylethyl]-Phe-p-aminobenzoate; Sus scrofa [Matsas 1984a]
- N-[2-(4-bromobenzyl)-4-oxo-5-phenyl-5-sulfanylpentanoyl]-L-alanine; Homo sapiens [Poras 2017]
- N-[2-(4-bromobenzyl)-4-oxo-5-sulfanylhexanoyl]-L-tryptophan; Homo sapiens [Poras 2017]
- N-[2-(4-bromobenzyl)-4-oxo-6-phenyl-5-sulfanylhexanoyl]-L-alanine; Homo sapiens [Poras 2017]
- N-[2-(4-bromobenzyl)-4-oxo-6-phenyl-5-sulfanylhexanoyl]-L-tryptophan; Homo sapiens [Poras 2017]
- N-[2-(4-bromobenzyl)-6-methyl-4-oxo-5-sulfanyloctanoyl]-L-alanine; Homo sapiens [Poras 2017]
- N-[2-(biphenyl-4-ylmethyl)-4-oxo-5-sulfanylhexanoyl]-L-alanine; Homo sapiens [Poras 2017]
- N-[2-(biphenyl-4-ylmethyl)-4-oxo-6-phenyl-5-sulfanylhexanoyl]-L-alanine; Homo sapiens [Poras 2017]
- N-[2-(biphenyl-4-ylmethyl)-6-methyl-4-oxo-5-sulfanyloctanoyl]-L-alanine; Homo sapiens [Poras 2017]
- N-[2-benzyl-6-(4-bromophenyl)-4-oxo-5-sulfanylhexanoyl]-L-leucine; Homo sapiens [Poras 2017]
- N-[5-fluoresceinyl]-N'-[6-(3-mercapto-2-benzyl-1-oxopropyl)amino-1-hexyl]thiocarbamide (the inhibitor is a very potent probe for detecting membrane-bound enzyme for biological studies or diagnostic applications. Particularly useful for detecting the membrane-bound enzyme by flow cytometry); Homo sapiens [Milhiet 1992]
- N-[N-[1(5)-carboxy-3-(4-hydroxyphenyl)propyl]-(5)-phenylalanyl]-(5)-isoserine; Rattus norvegicus [Kanazawa 1992]
- N-phenethylphosphonyl-L-leucyl-L-tryptophan (NPLT, synthesis of the phosphoramidon derivative with enhanced permeability into the skin that shows inability to inhibit type I and type IV collagenase, but inhibits fibroblast elastase); Homo sapiens, Mus musculus, Rattus norvegicus [Morisaki 2013]
- NaCl (brain enzyme); Rattus norvegicus [Welches 1993]
- NaCl (brain enzyme; lung enzyme); Mus musculus [Welches 1993]
- NaCl (no inhibition of the enzyme from brain and kidney); Oryctolagus cuniculus [Welches 1993]
- neurotensin; Homo sapiens [Skidgel 2004]
- omapatrilat; Homo sapiens [Ul-Haq 2016]
- opiorphin; Homo sapiens [Davies 2009]
- pepstatin; Bos taurus [Orlowski 1981]
- Phe-Gly; Oryctolagus cuniculus [Dion 1997]
- Phe-Trp; Oryctolagus cuniculus [Dion 1997]
- Phenylglyoxal; Rattus norvegicus [Jackson 1986]
- phosphate; Bos taurus [Orlowski 1981]
- phosphoramidon; Sus scrofa, Ascaris suum, Lactococcus lactis, Canis lupus familiaris, Mus musculus, Rattus norvegicus, Homo sapiens, Drosophila melanogaster [Isaac 1988, Sajid 1995, Hooper 1985, Turner 1985, Matsas 1984a, Matsas 1984b, Fulcher 1983, Matsas 1983, Lian 1996, Landry 1993, Malfroy 1982, Welches 1993, Spillantini 1990, Marr 2004, Daily 2006, Liang 2010, Meyer 2009, Marr 2014, Webster 2014]
- phosphoramidon (a typical inhibitor for metalloproteinase); Homo sapiens, Mus musculus, Rattus norvegicus [Morisaki 2013]
- phosphoramidon (neprilysin inhibition potentiates substance P-mediated neutrophil oxygen radical production and may promote other inflammatory activities during magnesium deficiency. Magnesium deficiency plus treatment with phosphoramidon reduces neprilysin activity by 48%, phosphoramidon or magnesium deficiency alone only reduce its activity by 26% and 15%, respectively); Rattus norvegicus [Mak 2008]
- phosphoramidon (partial); Schistocerca gregaria [Isaac 1988]
- phosphoramidon (strong, consistent interactions with Arg664, Glu531 and His658 of hNEP); Homo sapiens [Ul-Haq 2016]
- phosphoramidon (synthetic NEP inhibitor); Sus scrofa [Davies 2009]
- phosphoramidon (the inhibitor induces a dramatic increase in amyloid-beta peptide levels); Mus musculus, Rattus norvegicus [Marr 2014]
- PMSF (weak inhibition); Homo sapiens [McKinnie 2016]
- puromycin; Sus scrofa [Fulcher 1983]
- sacubitril; Homo sapiens [Schiering 2016]
- sacubitrilat (LBQ657, the inhibitor is bound to the active site of NEP by an intricate network of interactions that involves all functional groups of the compound giving rise to the high inhibitory potency. The catalytic zinc atom of NEP is ligated by the side chains of residues His583, His587, and Glu646 with the fourth coordination provided by the carboxylate oxygen adjacent to the P1 methyl of the compound, the backbone amide of LBQ657 forms H-bonding interactions with the side chains of Asn542 and Arg717. Enzyme active site binding structure, interaction, and inhibition mechanism, modelling, overview. All of the molecular interactions between LBQ657 and the enzyme are noncovalent, in line with a reversible inhibition mode); Homo sapiens [Schiering 2016]
- SCH39370; Rattus norvegicus [Kanazawa 1992]
- SCH48446 (i.e. the diiodo analog of N-[N-[1(5)-carboxy-3-(4-hydroxyphenyl)propyl]-(5)-phenylalanyl]-(5)-isoserine); Rattus norvegicus [Kanazawa 1992]
- sialorphin (opiorphin homologue inhibits NEP); Rattus norvegicus [Davies 2009]
- SQ 28603; Ascaris suum [Sajid 1995]
- Substance P; Homo sapiens [Skidgel 2004]
- Tat peptide 5118; Homo sapiens [Daily 2006]
- tert-butyl 2-([1-[(5-benzyl-1,3,4-thiadiazol-2-yl)carbamoyl]cyclopentyl]methyl)-4-methoxybutanoate; Canis lupus familiaris [Pryde 2007]
- thiol (brain enzyme); Rattus norvegicus [Welches 1993]
- thiol (intestine enzyme; kidney enzyme); Sus scrofa [Welches 1993]
- thiol (kidney enzyme); Oryctolagus cuniculus [Welches 1993]
- thiol (kidney enzyme; lung enzyme); Homo sapiens [Welches 1993]
- thiol (lung enzyme); Mus musculus [Welches 1993]
- thiorphan; Schistocerca gregaria, Sus scrofa, Ascaris suum, Canis lupus familiaris, Mus musculus, Rattus norvegicus, Homo sapiens, Drosophila melanogaster [Isaac 1988, Sajid 1995, Turner 1985, Fulcher 1983, Landry 1993, Malfroy 1982, Welches 1993, Spillantini 1990, Marr 2004, Oefner 2007, Oh-Hashi 2008, Barros 2007, Moro 2007, Miners 2006, Miners 2008, Meyer 2009, Li 2010, Morales-Mulia 2012, Leuchte 2015, Kuruppu 2014, Marr 2014, Webster 2014]
- thiorphan (1 mM, completely blocks neutral endopeptidase activity); Rattus norvegicus [Schmid 2005]
- thiorphan (Arg49 and Arg664 act to support the ligand binding in NEP); Homo sapiens [Ul-Haq 2016]
- thiorphan (a NEP-specific inhibitor); Rattus norvegicus [de Oliveira 2018]
- thiorphan (complete inhibition); Homo sapiens [McKinnie 2016]
- thiorphan (plasma and lung A-type natriuretic peptide levels in rats treated with lipopolysaccharide are significantly higher than those in the control group, but are significantly decreased by thiorphan administration. Natriuretic peptide receptor-A mRNA levels do not differ significantly among the groups. Natriuretic peptide receptor-C mRNA levels in animals treated with lipopolysaccharide plus thiorphan group are significantly higher than those in the other groups); Rattus norvegicus [Maeshiro 2008]
- thiorphan (the inhibitor induces a dramatic increase in amyloid-beta peptide levels); Mus musculus, Rattus norvegicus [Marr 2014]
- thiorphan (thiorphan eliminates proteolysis of the alpha-subunit); Oryctolagus cuniculus [Groubman 2010]
- thiorphan (weak); Lactococcus lactis [Lian 1996]
- thiorphan-NH2; Homo sapiens, Mus musculus, Rattus norvegicus [Spillantini 1990]
- tris(2-carboxyethyl)phosphine (TCEP, strong inhibition); Homo sapiens [McKinnie 2016]
- U46619 (a thromboxane mimetic); Homo sapiens [Leuchte 2015]
- UK-69,578; Rattus norvegicus [Danilewicz 1989]
- valsartan; Homo sapiens [Schiering 2016]
- valsartan (LCZ696 comprises molecular moieties of valsartan, and of the NEP inhibitor prodrug AHU377 ((2R,4S)-5-biphenyl-4-yl-5-(3-carboxy-propionylamino)-2-methyl-pentanoic acid ethyl ester) (1:1 molar ratio). Oral administration of healthy volunteers is associated with increases in plasma cGMP, renin concentration and activity, and angiotensin II, providing evidence for NEP inhibition and angiotensin receptor blockade); Homo sapiens [Gu 2010]
- Z-Leu-Leu-Leu-H; Homo sapiens [Sato 2012]

References:
[Beynon 1981] Beynon, R.J.; Shannon, J.D.; Bond, J.S. Purification and characterization of a metallo-endoproteinase from mouse kidney (1981), Biochem. J., 199, 591-598.
[Danilewicz 1989] Danilewicz, J.C.; Barclay, P.L.; Barnish, I.T.; Brown, D.; Campbell, S.F.; James, K.; Samuels, G.M.R.; Terrett, N.K.; Wythes, M.J. UK-69,578, a novel inhibitor of EC 3.4.24.11 which increases endogenous ANF levels and is natriuretic and diuretic (1989), Biochem. Biophys. Res. Commun., 164, 58-65.
[Gros 1989] Gros, C.; Souque, A.; Schwartz, J.C.; Duchier, J.; Cournot, A.; Baumer, P.; Lecomte, J.M. Protection of atrial natriuretic factor against degradation: diuretic and natriuretic responses after in vivo inhibition of enkephalinase (EC 3.4.24.11) by acetorphan (1989), Proc. Natl. Acad. Sci. USA, 86, 7580-7584.
[Erdös 1989] Erdös, E.G.; Skidgel, R.A. Neutral endopeptidase 24.11 (enkephalinase) and related regulators of peptide hormones (1989), FASEB J., 3, 145-151.
[Isaac 1988] Isaac, R.E. Neuropeptide-degrading endopeptidase activity of locust (Schistocerca gregaria) synaptic membranes (1988), Biochem. J., 255, 843-847.
[Sajid 1995] Sajid, M.; Isaac, R.E. Identification and properties of a neuropeptide-degrading endopeptidase (neprilysin) of Ascaris suum muscle (1995), Parasitology, 111, 599-608.
[Kanazawa 1992] Kanazawa, M.; Casley, D.J.; Sybertz, E.J.; Haslanger, M.F.; Johnston, C.I. Localization and characterization of neutral metalloendopeptidase (EC 3.4.24.11), the degradative enzyme for atrial natriuretic peptide, in rat kidney using a radioiodinated neutral metalloendopeptidase inhibitor (1992), J. Pharmacol. Exp. Ther., 261, 1231-1237.
[Waksman 1986] Waksman, G.; Hamel, E.; Delay-Goyet, P.; Roques, B.P. Neuronal localization of the neutral endopeptidase enkephalinase in rat brain revealed by lesions and autoradiography (1986), EMBO J., 5, 3163-3166.
[Jackson 1986] Jackson, D.G.; Hersh, L.B. Reaction of neutral endopeptidase 24.11 (enkephalinase) with arginine reagents (1986), J. Biol. Chem., 261, 8649-8654.
[Dion 1997] Dion, N.; Cohen, P.; Crine, P.; Boileau, G. Characterisation of neprilysin (EC 3.4.24.11) S2 subsite (1997), FEBS Lett., 411, 140-144.
[Hooper 1985] Hooper, N.M.; Kenny, A.J.; Turner, A.J. The metabolism of neuropeptides. Neurokinin A (substance K) is a substrate for endopeptidase-24.11 but not for peptidyl dipeptidase A (angiotensin-converting enzyme) (1985), Biochem. J., 231, 357-361.
[Fournie-Zaluski 1992] Fournie-Zaluski, M.C.; Soleilhac, J.M.; Turcaud, S.; Lai-Kuen, R.; Crine, P.; Beaumont, A.; Roques, B.P. Development of [125I]RB104, a potent inhibitor of neutral endopeptidase 24.11, and its use in detecting nanogram quantities of the enzyme by inhibitor gel electrophoresis (1992), Proc. Natl. Acad. Sci. USA, 89, 6388-6392.
[Turner 1985] Turner, A.J.; Matsas, R.; Kenny, A.J. Endopeptidase-24.11 and neuropeptide metabolism (1985), Biochem. Soc. Trans., 13, 39-42.
[Matsas 1984a] Matsas, R.; Kenny, A.J.; Turner, A.J. The metabolism of neuropeptides. The hydrolysis of peptides, including enkephalins, tachykinins and their analogues, by endopeptidase-24.11 (1984), Biochem. J., 223, 433-440.
[Matsas 1984b] Matsas, R.; Turner, A.J.; Kenny, A.J. Endopeptidase-24.11 and aminopeptidase activity in brain synaptic membranes are jointly responsible for the hydrolysis of cholecystokinin octapeptide (CCK-8) (1984), FEBS Lett., 175, 124-128.
[Fulcher 1983] Fulcher, I.S.; Kenny, A.J. Proteins of the kidney microvillar membrane. The amphipathic forms of endopeptidase purified from pig kidneys (1983), Biochem. J., 211, 743-753.
[Matsas 1983] Matsas, R.; Fulcher, I.S.; Kenny, A.J.; Turner, A.J. Substance P and [Leu]enkephalin are hydrolyzed by an enzyme in pig caudate synaptic membranes that is identical with the endopeptidase of kidney microvilli (1983), Proc. Natl. Acad. Sci. USA, 80, 3111-3115.
[Lian 1996] Lian, W.; Wu, D.; Konings, W.N.; Mierau, I.; Hersh, L.B. Heterologous expression and characterization of recombinant Lactococcus lactis neutral endopeptidase (neprilysin) (1996), Arch. Biochem. Biophys., 333, 121-126.
[Landry 1993] Landry, C.; Santagata, P.; Bawab, W.; Fournie-Zaluski, M.C.; Roques, B.P.; Vinay, P.; Crine, P. Characterization of neutral endopeptidase 24.11 in dog glomeruli (1993), Biochem. J., 291, 773-779.
[Malfroy 1982] Malfroy, B.; Schwartz, J.C. Properties of enkephalinase from rat kidney: comparison of dipeptidyl-carboxypeptidase and endopeptidase activities (1982), Biochem. Biophys. Res. Commun., 106, 276-285.
[Orlowski 1981] Orlowski, M.; Wilk, S. Purification and specificity of a membrane-bound metalloendopeptidase from bovine pituitaries (1981), Biochemistry, 20, 4942-4950.
[Welches 1993] Welches, W.R.; Broshihan, K.B.; Ferrario, C.M. A comparison of the properties and enzymatic activities of three angiotensin processing enzymes: angiotensin converting enzyme, prolyl endopeptidase and neutral endopeptidase 24.11 (1993), Life Sci., 52, 1461-1480.
[Spillantini 1990] Spillantini, M.G.; Sicuteri, F.; Salmon, S.; Malfroy, B. Characterization of endopeptidase 3.4.24.11 ( enkephalinase ) activity in human plasma and cerebrospinal fluid (1990), Biochem. Pharmacol., 39, 1353-1356.
[Milhiet 1992] Milhiet, P.E.; Dennin, F.; Giocondi, M.C.; le Grimellec, C.; Garbay-Jaureguiberry, C.; Boucheix, C.; Roques, B.P. Detection of neutral endopeptidase-24.11/CD10 by flow cytometry and photomicroscopy using a new fluorescent inhibitor (1992), Anal. Biochem., 205, 57-64.
[Pryde 2006] Pryde, D.C.; Maw, G.N.; Planken, S.; Platts, M.Y.; Sanderson, V.; Corless, M.; Stobie, A.; Barber, C.G.; Russell, R.; Foster, L.; Barker, L.; Wayman, C.; Van Der Graaf, P.; Stacey, P.; Morren, D.; Kohl, C.; Beaumont, K.; Coggon, S.; Tute, M. Novel selective inhibitors of neutral endopeptidase for the treatment of female sexual arousal disorder. Synthesis and activity of functionalized glutaramides (2006), J. Med. Chem., 49, 4409-4424.
[Marr 2004] Marr, R.A.; Guan, H.; Rockenstein, E.; Kindy, M.; Gage, F.H.; Verma, I.; Masliah, E.; Hersh, L.B. Neprilysin regulates amyloid Beta peptide levels (2004), J. Mol. Neurosci., 22, 5-11.
[Skidgel 2004] Skidgel, R.A.; Erdoes, E.G. Angiotensin converting enzyme (ACE) and neprilysin hydrolyze neuropeptides: a brief history, the beginning and follow-ups to early studies (2004), Peptides, 25, 521-525.
[Schmid 2005] Schmid, C.; Ghirlanda-Keller, C.; Gosteli-Peter, M. Ascorbic acid decreases neutral endopeptidase activity in cultured osteoblastic cells (2005), Regul. Pept., 130, 57-66.
[Oefner 2007] Oefner, C.; Pierau, S.; Schulz, H.; Dale, G.E. Structural studies of a bifunctional inhibitor of neprilysin and DPP-IV (2007), Acta Crystallogr. Sect. D, 63, 975-981.
[Oh-Hashi 2008] Oh-Hashi, K.; Ohkubo, K.; Shizu, K.; Fukuda, H.; Hirata, Y.; Kiuchi, K. Biosynthesis, processing, trafficking, and enzymatic activity of mouse neprilysin 2 (2008), Mol. Cell. Biochem., 313, 103-111.
[Barros 2007] Barros, N.M.; Campos, M.; Bersanetti, P.A.; Oliveira, V.; Juliano, M.A.; Boileau, G.; Juliano, L.; Carmona, A.K. Neprilysin carboxydipeptidase specificity studies and improvement in its detection with fluorescence energy transfer peptides (2007), Biol. Chem., 388, 447-455.
[Pryde 2007] Pryde, D.C.; Cook, A.S.; Burring, D.J.; Jones, L.H.; Foll, S.; Platts, M.Y.; Sanderson, V.; Corless, M.; Stobie, A.;Middleton, D.S.; Foster, L.; Barker, L.; Van Der Graaf, P.; Stacey, P.; Kohl, C.; Coggon, S.; Beaumont, K. Novel selective inhibitors of neutral endopeptidase for the treatment of female sexual arousal disorder (2007), Bioorg. Med. Chem., 15, 142-159.
[Moro 2007] Moro, C.; Klimcakova, E.; Lafontan, M.; Berlan, M.; Galitzky, J. Phosphodiesterase-5A and neutral endopeptidase activities in human adipocytes do not control atrial natriuretic peptide-mediated lipolysis (2007), Br. J. Pharmacol., 152, 1102-1110.
[Goodman 2006] Goodman, O.B.; Febbraio, M.; Simantov, R.; Zheng, R.; Shen, R.; Silverstein, R.L.; Nanus, D.M. Neprilysin inhibits angiogenesis via proteolysis of fibroblast growth factor-2 (2006), J. Biol. Chem., 281, 33597-33605.
[Miners 2006] Miners, J.S.; Van Helmond, Z.; Chalmers, K.; Wilcock, G.; Love, S.; Kehoe, P.G. Decreased expression and activity of neprilysin in Alzheimer disease are associated with cerebral amyloid angiopathy (2006), J. Neuropathol. Exp. Neurol., 65, 1012-1021.
[Miners 2008] Miners, J.S.; Verbeek, M.M.; Rikkert, M.O.; Kehoe, P.G.; Love, S. Immunocapture-based fluorometric assay for the measurement of neprilysin-specific enzyme activity in brain tissue homogenates and cerebrospinal fluid (2008), J. Neurosci. Methods, 167, 229-236.
[Daily 2006] Daily, A.; Nath, A.; Hersh, L.B. Tat peptides inhibit neprilysin (2006), J. NeuroVirol., 12, 153-160.
[Chen 2009] Chen, K.L.; Wang, S.S.; Yang, Y.Y.; Yuan, R.Y.; Chen, R.M.; Hu, C.J. The epigenetic effects of amyloid-beta(1-40) on global DNA and neprilysin genes in murine cerebral endothelial cells (2009), Biochem. Biophys. Res. Commun., 378, 57-61.
[Thomas 2008] Thomas, C.J.; McAllen, R.M.; Salo, L.M.; Woods, R.L. Restorative effect of atrial natriuretic peptide or chronic neutral endopeptidase inhibition on blunted cardiopulmonary vagal reflexes in aged rats (2008), Hypertension, 52, 696-701.
[Imaki 2008] Imaki, R.; Niwano, S.; Niwano, H.; Satoh, D.; Yoshida, T.; Masaki, Y.; Izumi, T. Neutral endopeptidase inhibitor suppresses the early phase of atrial electrical remodeling in a canine rapid atrial pacing model (2008), Indian Pacing Electrophysiol. J., 8, 102-113.
[Mak 2008] Mak, I.T.; Kramer, J.H.; Chmielinska, J.J.; Khalid, M.H.; Landgraf, K.M.; Weglicki, W.B. Inhibition of neutral endopeptidase potentiates neutrophil activation during Mg-deficiency in the rat (2008), Inflamm. Res., 57, 300-305.
[Wang 2009] Wang, R.; Wang, S.; Malter, J.S.; Wang, D.S. Effects of HNE-modification induced by Abeta on neprilysin expression and activity in SH-SY5Y cells (2009), J. Neurochem., 108, 1072-1082.
[Burgos-Ramos 2009] Burgos-Ramos, E.; Puebla-Jimenez, L.; Arilla-Ferreiro, E. Minocycline prevents Abeta(25-35)-induced reduction of somatostatin and neprilysin content in rat temporal cortex (2009), Life Sci., 84, 205-210.
[Maeshiro 2008] Maeshiro, K.; Takamori, S.; Mifune, H.; Matsuo, T.; Kimura, N.Y.; Honda, J.; Shirouzu, K. Changes in A-type natriuretic peptide and its receptors induced by a neutral endopeptidase inhibitor in a rat model of sepsis (2008), Surg. Today, 38, 130-134.
[Zraika 2010] Zraika, S.; Aston-Mourney, K.; Marek, P.; Hull, R.L.; Green, P.S.; Udayasankar, J.; Subramanian, S.L.; Raleigh, D.P.; Kahn, S.E. Neprilysin impedes islet amyloid formation by inhibition of fibril formation rather than peptide degradation (2010), J. Biol. Chem., 285, 18177-18183.
[Liang 2010] Liang, K.; Yang, L.; Yin, C.; Xiao, Z.; Zhang, J.; Liu, Y.; Huang, J. Estrogen stimulates degradation of beta-amyloid peptide by up-regulating neprilysin (2010), J. Biol. Chem., 285, 935-942.
[Meyer 2009] Meyer, H.; Panz, M.; Zmojdzian, M.; Jagla, K.; Paululat, A. Neprilysin 4, a novel endopeptidase from Drosophila melanogaster, displays distinct substrate specificities and exceptional solubility states (2009), J. Exp. Biol., 212, 3673-3683.
[Davies 2009] Davies, K.P. The role of opiorphins (endogenous neutral endopeptidase inhibitors) in urogenital smooth muscle biology (2009), J. Sex Med., 6 Suppl 3, 286-291.
[Gu 2010] Gu, J.; Noe, A.; Chandra, P.; Al-Fayoumi, S.; Ligueros-Saylan, M.; Sarangapani, R.; Maahs, S.; Ksander, G.; Rigel, D.F.; Jeng, A.Y.; Lin, T.H.; Zheng, W.; Dole, W.P. Pharmacokinetics and pharmacodynamics of LCZ696, a novel dual-acting angiotensin receptor-neprilysin inhibitor (ARNi) (2010), J. Clin. Pharmacol., 50, 401-414.
[Ruilope 2010] Ruilope, L.M.; Dukat, A.; Boehm, M.; Lacourciere, Y.; Gong, J.; Lefkowitz, M.P. Blood-pressure reduction with LCZ696, a novel dual-acting inhibitor of the angiotensin II receptor and neprilysin: a randomised, double-blind, placebo-controlled, active comparator study (2010), Lancet, 375, 1255-1266.
[Groubman 2010] Groubman, M.A.; Kamanina, Y.V.; Petrushanko, I.I.u.; Rubtsov, A.M.; Lopina, O.D. Neutral endopeptidase neprilysin is copurified with Na,K-ATPase from rabbit outer medulla and hydrolyzes its alpha-subunit (2010), Biochemistry (Moscow), 75, 1281-1284.
[Glossop 2011] Glossop, M.S.; Bazin, R.J.; Dack, K.N.; Fox, D.N.; MacDonald, G.A.; Mills, M.; Owen, D.R.; Phillips, C.; Reeves, K.A.; Ringer, T.J.; Strang, R.S.; Watson, C.A. Synthesis and evaluation of heteroarylalanine diacids as potent and selective neutral endopeptidase inhibitors (2011), Bioorg. Med. Chem. Lett., 21, 3404-3406.
[Li 2010] Li, M.; Sun, M.; Liu, Y.; Yu, J.; Yang, H.; Fan, D.; Chui, D. Copper downregulates neprilysin activity through modulation of neprilysin degradation (2010), J. Alzheimers Dis., 19, 161-169.
[Morales-Mulia 2012] Morales-Mulia, M.; de Gortari, P.; Amaya, M.I.; Mendez, M. Activity and expression of enkephalinase and aminopeptidase N in regions of the mesocorticolimbic system are selectively modified by acute ethanol administration (2012), J. Mol. Neurosci., 46, 58-67.
[Leuchte 2015] Leuchte, H.H.; Prechtl, C.; Callegari, J.; Meis, T.; Haziraj, S.; Bevec, D.; Behr, J. Augmentation of the effects of vasoactive intestinal peptide aerosol on pulmonary hypertension via coapplication of a neutral endopeptidase 24.11 inhibitor (2015), Am. J. Physiol. Lung Cell Mol. Physiol., 308, L563-L568.
[Kuruppu 2014] Kuruppu, S.; Rajapakse, N.W.; Minond, D.; Smith, A.I. Production of soluble neprilysin by endothelial cells (2014), Biochem. Biophys. Res. Commun., 446, 423-427.
[Marr 2014] Marr, R.A.; Hafez, D.M. Amyloid-beta and Alzheimers disease: the role of neprilysin-2 in amyloid-beta clearance (2014), Front. Aging Neurosci., 6, 187.
[Sato 2012] Sato, K.; Tanabe, C.; Yonemura, Y.; Watahiki, H.; Zhao, Y.; Yagishita, S.; Ebina, M.; Suo, S.; Futai, E.; Murata, M.; Ishiura, S. Localization of mature neprilysin in lipid rafts (2012), J. Neurosci. Res., 90, 870-877.
[Sexton 2012] Sexton, T.; Hitchcook, L.J.; Rodgers, D.W.; Bradley, L.H.; Hersh, L.B. Active site mutations change the cleavage specificity of neprilysin (2012), PLoS ONE, 7, e32343.
[Morisaki 2013] Morisaki, N.; Ohuchi, A.; Moriwaki, S. The role of neprilysin in regulating the hair cycle (2013), PLoS ONE, 8, e55947.
[Webster 2014] Webster, C.I.; Burrell, M.; Olsson, L.L.; Fowler, S.B.; Digby, S.; Sandercock, A.; Snijder, A.; Tebbe, J.; Haupts, U.; Grudzinska, J.; Jermutus, L.; Andersson, C. Engineering neprilysin activity and specificity to create a novel therapeutic for Alzheimers disease (2014), PLoS ONE, 9, e104001.
[Chin-Chan 2015] Chin-Chan, M.; Segovia, J.; Quintanar, L.; Arcos-Lopez, T.; Hersh, L.B.; Chow, K.M.; Rodgers, D.W.; Quintanilla-Vega, B. Mercury reduces the enzymatic activity of neprilysin in differentiated SH-SY5Y cells (2015), Toxicol. Sci., 145, 128-137.
[Poras 2017] Poras, H.; Patouret, R.; Leiris, S.; Ouimet, T.; Fournie-Zaluski, M.C.; Roques, B.P. Substituted alpha-mercaptoketones, new types of specific neprilysin inhibitors (2017), Bioorg. Med. Chem. Lett., 27, 3883-3890 .
[McKinnie 2016] McKinnie, S.M.; Fischer, C.; Tran, K.M.; Wang, W.; Mosquera, F.; Oudit, G.Y.; Vederas, J.C. The metalloprotease neprilysin degrades and inactivates apelin peptides (2016), ChemBioChem, 17, 1495-1498 .
[Ul-Haq 2016] Ul-Haq, Z.; Usmani, S.; Iqbal, S.; Zia, S.R. In silico based investigation of dynamic variations in neprilysin (NEP and NEP2) proteins for extracting the point of specificity (2016), Mol. Biosyst., 12, 1024-1036 .
[de Oliveira 2018] de Oliveira, R.W.; Julian, G.S.; Perry, J.C.; Tufik, S.; Chagas, J.R. Chronic intermittent hypoxia induces changes on the expression and activity of neprilysin (EC 3.4.24.11) in the brain of rats (2018), Neurosci. Lett., 678, 43-47 .
[Schiering 2016] Schiering, N.; DArcy, A.; Villard, F.; Ramage, P.; Logel, C.; Cumin, F.; Ksander, G.M.; Wiesmann, C.; Karki, R.G.; Mogi, M. Structure of neprilysin in complex with the active metabolite of sacubitril (2016), Sci. Rep., 6, 27909 .